Vestitol (cpd07426) in ModelSEED biochemistry

formula C16H16O4, charge 0, mass 272.0; SMILES COc1ccc([C@H]2COc3cc(O)ccc3C2)c(O)c1; InChIKey XRVFNNUXNVWYTI-LLVKDONJSA-N

Synonyms: (-)-vestitol; (3S)-3-(2-hydroxy-4-methoxyphenyl)chroman-7-ol

KEGG C10540; MetaCyc CPD-9366

Formed in:
- NADPH + H+ + (-)-Medicarpin <=> NADP + Vestitol (rxn25242, EC 1.3.1.-)
Consumed in:
- Vestitol => 2 H+ + (-)-Medicarpin (rxn07553)
- S-Adenosyl-L-methionine + Vestitol <=> S-Adenosyl-homocysteine + H+ + (-)-Sativan (rxn25243, EC 2.1.1.-)